Curated chemical-gene interactions, Comparative Toxicogenomics Database
Organism: Caenorhabditis elegans

The compound results in increased expression of mRNA:
- cyp-35A2, egl-9, hif-1 (PMID 23583631)
- numr-1 (PMID 20501697)

The compound results in increased expression of protein:
- hif-1 (PMID 23583631)

Interactions in context:
- Acetylcysteine inhibits the reaction [EGL-9 gene mutant form results in increased susceptibility to the compound] (PMID 23583631)
- EGL-9 gene mutant form inhibits the reaction [the compound results in increased expression of HIF-1 protein] (PMID 23583631)
- EGL-9 gene mutant form results in increased susceptibility to the compound (PMID 23583631)
- Acetylcysteine inhibits the reaction [FMO-2 gene mutant form results in increased susceptibility to the compound] (PMID 23583631)
- FMO-2 gene mutant form results in increased susceptibility to the compound (PMID 23583631)
- Acetylcysteine inhibits the reaction [the compound results in increased expression of HIF-1 mRNA] (PMID 23583631)
- VHL-1 gene mutant form promotes the reaction [the compound results in increased expression of HIF-1 protein] (PMID 23583631)
- VHL-1 gene mutant form results in decreased susceptibility to the compound (PMID 23583631)

Compound: Silver Nitrate (MeSH D012835)
